NBD peptide, mouse
Homo sapiens, Comparative Toxicogenomics Database, MeSH C467063

NBD peptide, mouse results in decreased expression of mRNA:
- FTH1 (PMID 19258503)

Interactions in context:
- [[NBD peptide, mouse results in decreased expression of FTH1 mRNA] which results in increased abundance of Iron] which results in increased abundance of Reactive Oxygen Species (PMID 19258503)

Effects on cell and tissue processes:
- Acetylcysteine inhibits the reaction [NBD peptide, mouse results in increased cell death], in T-Lymphocytes, Cell Line, Tumor (PMID 19258503)
- Deferoxamine inhibits the reaction [NBD peptide, mouse results in increased cell death], in T-Lymphocytes, Cell Line, Tumor (PMID 19258503)
- Glutathione inhibits the reaction [NBD peptide, mouse results in increased cell death], in T-Lymphocytes, Cell Line, Tumor (PMID 19258503)
- NBD peptide, mouse results in increased cell death, in T-Lymphocytes, Cell Line, Tumor (PMID 19258503)
